YNL190W (SGD:S000005134)
GO-CAM causal activity model. Organism: Saccharomyces cerevisiae S288C.

Annotated activities:
- YNL190W has no recorded molecular function [GO_REF:0000015]
- YNL190W acts in cellular response to water deprivation [PMID 10681550]
Other statements:
- YNL190W (located in fungal-type cell wall) [PMID 10383953]